Protein: HAT2
Species: Saccharomyces cerevisiae S288C
Database: Gene Ontology annotations (SGD)
Regulator gene: S000000782, Hat2p

Targets (1):
- HAT1 (S000005922), histone acetyltransferase catalytic subunit HAT1: target of histone acetyltransferase activity, mutant phenotype, PMID 8858151
